MNXR138560: reaction in the MetaNetX namespace

Reaction: superoxide (MNXM1107906) + Ferricytochrome c (MNXM731954) = Ferrocytochrome C (MNXM1108006) + O2 (MNXM735438)
Mass and charge balanced.
Compounds:
- superoxide (MNXM1107906; chebi:18421), O2, charge -1, SMILES [O][O-]
- Ferricytochrome c (MNXM731954; biggM:ficytC), C42H52FeN8O6S2, charge 1, SMILES CNC(=O)C(N)CSC(C)C1=C2/C=C3\N=C(/C=C4[N-]C(=C\C5=N/C(=C\C(=C1C)[N-]2)C(C)=C5CCC(=O)O)\C(CCC(=O)O)=C\4C)C(C(C)SCC(N)C(=O)NC)=C3C.[Fe+3]
- Ferrocytochrome C (MNXM1108006; biggM:focytC), C42H52FeN8O6S2, charge 0, SMILES CNC(=O)C(N)CSC(C)C1=C2/C=C3\N=C(/C=C4[N-]C(=C\C5=N/C(=C\C(=C1C)[N-]2)C(C)=C5CCC(=O)O)\C(CCC(=O)O)=C\4C)C(C(C)SCC(N)C(=O)NC)=C3C.[Fe+2]
- O2 (MNXM735438; chebi:15379), O2, charge 0, SMILES O=O

The same reaction in each source database:
- BiGG LSOProd: Ferricytochrome c + Superoxide anion = O2 O2 + Ferrocytochrome C
